Regulon: PrpR regulon
Species: Vibrio shilonii AK1
Database: RegPrecise 3
Biological process: Methylcitrate utilization
Effector: 2-methylcitrate
Regulator family: GntR/Others
Regulator locus tag: VSAK1_25705
Regulog: PrpR - Vibrionales
Regulator type: Transcription factor
Regulation mode: repressor
Size: 6 genes in 1 operons
Method: comparative genomics reconstruction; positions are relative to the first gene's start codon

Regulated operons:
- prpR-prpB-prpC-acnD-prpF-prpE. Sites: ATTGTCGACAAT at -102 (score 5.8); ACTGTCAACAAT at -39 (score 4.7). Genes: prpR (VSAK1_25705): Propionate catabolism operon transcriptional regulator of GntR family; prpB (VSAK1_25710): Methylisocitrate lyase (EC 4.1.3.30); prpC (VSAK1_25715): 2-methylcitrate synthase (EC 2.3.3.5); acnD (VSAK1_25720): Aconitate hydratase, predicted 2-methylcitrate dehydratase FeS dependent (EC 4.2.1.79); prpF (VSAK1_25725): Aconitase accessory protein PrpF; prpE (VSAK1_25730): Propionyl-CoA synthetase (EC 6.2.1.17).
